L-tryptophan biosynthesis in Saccharomyces cerevisiae (strain ATCC 204508 / S288c) (Baker's yeast)

Class: Amino-acid biosynthesis

Sub-pathway: L-tryptophan from chorismate
Step 1 of 5: Anthranilate synthase component 1, gene TRP2 (YER090W), UniProt P00899, EC 4.1.3.27
  chorismate + L-glutamine = anthranilate + pyruvate + L-glutamate + H(+) [RHEA:21732]
  Cofactors: Mg(2+)
Step 1 of 5: Multifunctional tryptophan biosynthesis protein, gene TRP3 (YKL211C), UniProt P00937, EC 4.1.3.27, 4.1.1.48
  chorismate + L-glutamine = anthranilate + pyruvate + L-glutamate + H(+) [RHEA:21732]
  1-(2-carboxyphenylamino)-1-deoxy-D-ribulose 5-phosphate + H(+) = (1S,2R)-1-C-(indol-3-yl)glycerol 3-phosphate + CO2 + H2O [RHEA:23476]
Step 2 of 5: Anthranilate phosphoribosyltransferase, gene TRP4 (YDR354W), UniProt P07285, EC 2.4.2.18
  5-phospho-alpha-D-ribose 1-diphosphate + anthranilate => N-(5-phospho-beta-D-ribosyl)anthranilate + diphosphate [RHEA:11768] PMID:2428012
  Cofactors: Mg(2+)
  Function: Catalyzes the transfer of the phosphoribosyl group of 5-phosphorylribose-1-pyrophosphate (PRPP) to anthranilate to yield N-(5'-phosphoribosyl)-anthranilate (PRA), the second step in tryptophan biosynthesis.
  Evidence for the pathway: curator inference (PMID:2428012)
Step 3 of 5: N-(5'-phosphoribosyl)anthranilate isomerase, gene TRP1 (YDR007W), UniProt P00912, EC 5.3.1.24
  N-(5-phospho-beta-D-ribosyl)anthranilate = 1-(2-carboxyphenylamino)-1-deoxy-D-ribulose 5-phosphate [RHEA:21540]
Step 4 of 5: Multifunctional tryptophan biosynthesis protein, gene TRP3 (YKL211C), UniProt P00937, EC 4.1.3.27, 4.1.1.48
  chorismate + L-glutamine = anthranilate + pyruvate + L-glutamate + H(+) [RHEA:21732]
  1-(2-carboxyphenylamino)-1-deoxy-D-ribulose 5-phosphate + H(+) = (1S,2R)-1-C-(indol-3-yl)glycerol 3-phosphate + CO2 + H2O [RHEA:23476]
Step 5 of 5: Tryptophan synthase, gene TRP5 (YGL026C), UniProt P00931, EC 4.2.1.20
  (1S,2R)-1-C-(indol-3-yl)glycerol 3-phosphate + L-serine = D-glyceraldehyde 3-phosphate + L-tryptophan + H2O [RHEA:10532]
  Cofactors: pyridoxal 5'-phosphate
